Escherichia coli serotype O:9a O antigen biosynthesis

Organisms with evidence: Bacillus subtilis subsp. subtilis str. 168, Escherichia coli str. K-12 substr. MG1655, Staphylococcus aureus, Bacillus spizizenii str. W23, Escherichia coli
Source: MetaCyc
The source copy stores no step order; order and directions below are inferred from shared metabolites.

Identifier: PWY-7905
Synonyms: polymannose O-polysaccharide biosynthesis
Pathway class: O-Antigen Biosynthesis
Expected taxonomic range: Enterobacteriaceae

Reactions in order:
1. UDP-N-acetyl-α-D-glucosamine + di-trans,octa-cis-undecaprenyl phosphate => N-acetyl-α-D-glucosaminyldiphospho-ditrans,octacis-undecaprenol + UMP (EC 2.7.8.33; GLCNACPTRANS-RXN)
   enzyme: UDP-N-acetylglucosamine—undecaprenyl-phosphate N-acetylglucosaminephosphotransferase [Bacillus subtilis], encoded by tagO (BSU35530); inhibited by a tunicamycin; located in plasma membrane (sensu Gram-positive Bacteria)
   enzyme: UDP-N-acetylglucosamine—undecaprenyl-phosphate N-acetylglucosaminephosphotransferase [Escherichia coli], encoded by rfe (b3784); cofactors: Mg2+; activated by CHAPS; inhibited by a tunicamycin; located in inner membrane (sensu Gram-negative Bacteria), cell wall (sensu Gram-negative Bacteria)
   enzyme: UDP-N-acetylglucosamine—undecaprenyl-phosphate N-acetylglucosaminephosphotransferase [Staphylococcus aureus], encoded by tarO (X5EH87); inhibited by a tunicamycin
   enzyme: undecaprenyl-phosphate N-acetylglucosaminyl 1-phosphate transferase [Bacillus subtilis], encoded by tarO (Q3V4K4); inhibited by a tunicamycin
   enzyme: UDP-N-acetylglucosamine—undecaprenyl-phosphate N-acetylglucosaminephosphotransferase, gene not recorded
   enzyme: UDP-N-acetylglucosamine-undecaprenyl-phosphate N-acetylglucosaminephosphotransferase [Escherichia coli], encoded by wecA
2. GDP-α-D-mannose + N-acetyl-α-D-glucosaminyldiphospho-ditrans,octacis-undecaprenol => α-D-mannosyl-(1→3)-N-acetyl-α-D-glucosaminyl-diphospho-ditrans,octacis-undecaprenol + GDP + H+ (EC 2.4.1.348; RXN-18771)
   enzyme: N-acetyl-α-D-glucosaminyl-diphospho-ditrans,octacis-undecaprenol 3-α-mannosyltransferase [Escherichia coli], encoded by wbdC (O70052)
3. GDP-α-D-mannose + α-D-mannosyl-(1→3)-N-acetyl-α-D-glucosaminyl-diphospho-ditrans,octacis-undecaprenol => α-D-mannosyl-(1→3)-α-D-mannosyl-(1→3)-N-acetyl-α-D-glucosaminyl-diphospho-ditrans,octacis-undecaprenol + GDP + H+ (EC 2.4.1.349; RXN-18772)
   enzyme: mannosyl-N-acetyl-α-D-glucosaminyl-diphospho-ditrans,octacis-undecaprenol 3-α-mannosyltransferase [Escherichia coli], encoded by wbdB (A0A0A8J412)
4. GDP-α-D-mannose + α-D-mannosyl-(1→3)-α-D-mannosyl-(1→3)-N-acetyl-α-D-glucosaminyl-diphospho-ditrans,octacis-undecaprenol => α-D-mannosyl-(1→3)-α-D-mannosyl-(1→3)-α-D-mannosyl-(1→3)-N-acetyl-α-D-glucosaminyl-diphospho-ditrans,octacis-undecaprenol + GDP + H+ (EC 2.4.1.349; RXN-18773)
   enzyme: mannosyl-N-acetyl-α-D-glucosaminyl-diphospho-ditrans,octacis-undecaprenol 3-α-mannosyltransferase [Escherichia coli], encoded by wbdB (A0A0A8J412)
5. 4 GDP-α-D-mannose + α-D-mannosyl-(1→3)-α-D-mannosyl-(1→3)-α-D-mannosyl-(1→3)-N-acetyl-α-D-glucosaminyl-diphospho-ditrans,octacis-undecaprenol => α-D-Man-(1→3)-α-D-Man-(1→3)-α-D-Man-(1→2)-α-D-Man-(1→2)-α-D-Man-(1→3)-α-D-Man-(1→3)-α-Man-(1→3)-α-D-GlcNAc-diphospho-ditrans,octacis-undecaprenol + 4 GDP + 4 H+ (EC 2.4.1.371; RXN-18774)
   enzyme: polymannosyl GlcNAc-diphospho-ditrans,octacis-undecaprenol 2,3-α-mannosylpolymerase [Escherichia coli], encoded by wbdA (Q9LC67)
6. 4 GDP-α-D-mannose + α-D-Man-(1→3)-α-D-Man-(1→3)-α-D-Man-(1→2)-α-D-Man-(1→2)-α-D-Man-(1→3)-α-D-Man-(1→3)-α-Man-(1→3)-α-D-GlcNAc-diphospho-ditrans,octacis-undecaprenol => [α-D-Man-(1→3)-α-D-Man-(1→3)-α-D-Man-(1→2)-α-D-Man-(1→2)]n-α-D-Man-(1→3)-α-D-Man-(1→3)-α-D-Man-(1→3)-α-D-GlcNAc-diphospho-ditrans,octacis-undecaprenol + 4 GDP + 4 H+ (EC 2.4.1.371; RXN-18775)
   enzyme: polymannosyl GlcNAc-diphospho-ditrans,octacis-undecaprenol 2,3-alpha-mannosylpolymerase [Escherichia coli], encoded by wbdA (Q9LC67)
7. 2 GDP-α-D-mannose + [α-D-Man-(1→3)-α-D-Man-(1→3)-α-D-Man-(1→2)-α-D-Man-(1→2)]n-α-D-Man-(1→3)-α-D-Man-(1→3)-α-D-Man-(1→3)-α-D-GlcNAc-diphospho-ditrans,octacis-undecaprenol => α-D-Man-(1→2)-α-D-Man-(1→2)-[α-D-Man-(1→3)-α-D-Man-(1→3)-α-D-Man-(1→2)-α-D-Man-(1→2)]n-α-D-Man-(1→3)-α-D-Man-(1→3)-α-D-Man-(1→3)-α-D-GlcNAc-diphospho-ditrans,octacis-undecaprenol + 2 GDP + 2 H+ (EC 2.4.1.371; RXN-18776)
   enzyme: polymannosyl GlcNAc-diphospho-ditrans,octacis-undecaprenol 2,3-α-mannosylpolymerase [Escherichia coli], encoded by wbdA (Q9LC67)
8. ATP + α-D-Man-(1→2)-α-D-Man-(1→2)-[α-D-Man-(1→3)-α-D-Man-(1→3)-α-D-Man-(1→2)-α-D-Man-(1→2)]n-α-D-Man-(1→3)-α-D-Man-(1→3)-α-D-Man-(1→3)-α-D-GlcNAc-diphospho-ditrans,octacis-undecaprenol => ADP + 3-O-phospho-α-D-Man-(1→2)-α-D-Man-(1→2)-α-D-Man-(1→3)-α-D-Man-(1→3)-[α-D-Man-(1→2)-α-D-Man-(1→2)-α-D-Man-(1→3)-α-D-Man-(1→3)]n-α-D-Man-(1→3)-α-D-Man-(1→3)-α-D-GlcNAc-diphospho-ditrans,octacis-undecaprenol + H+ (EC 2.7.1.181; RXN-14706)
   enzyme: polymannosyl GlcNAc-diphospho-ditrans,octacis-undecaprenol kinase [Escherichia coli], encoded by wbdD (J7I4B7)
9. S-adenosyl-L-methionine + 3-O-phospho-α-D-Man-(1→2)-α-D-Man-(1→2)-α-D-Man-(1→3)-α-D-Man-(1→3)-[α-D-Man-(1→2)-α-D-Man-(1→2)-α-D-Man-(1→3)-α-D-Man-(1→3)]n-α-D-Man-(1→3)-α-D-Man-(1→3)-α-D-GlcNAc-diphospho-ditrans,octacis-undecaprenol => S-adenosyl-L-homocysteine + 3-O-methylphospho-α-D-Man-(1→2)-α-D-Man-(1→2)-α-D-Man-(1→3)-α-D-Man-(1→3)-[α-D-Man-(1→2)-α-D-Man-(1→2)-α-D-Man-(1→3)-α-D-Man-(1→3)]n-α-D-Man-(1→3)-α-D-Man-(1→3)-α-D-GlcNAc-diphospho-ditrans,octacis-undecaprenol (EC 2.1.1.294; RXN-14705)
   enzyme: 3-O-phospho-polymannosyl GlcNAc-diphospho-ditrans,octacis-undecaprenol 3-phospho-methyltransferase [Escherichia coli], encoded by wbdD (J7I4B7)
10. ATP + 3-O-methylphospho-α-D-Man-(1→2)-α-D-Man-(1→2)-α-D-Man-(1→3)-α-D-Man-(1→3)-[α-D-Man-(1→2)-α-D-Man-(1→2)-α-D-Man-(1→3)-α-D-Man-(1→3)]n-α-D-Man-(1→3)-α-D-Man-(1→3)-α-D-GlcNAc-diphospho-ditrans,octacis-undecaprenol + H2O => ADP + phosphate + 3-O-methylphospho-α-D-Man-(1→2)-α-D-Man-(1→2)-α-D-Man-(1→3)-α-D-Man-(1→3)-[α-D-Man-(1→2)-α-D-Man-(1→2)-α-D-Man-(1→3)-α-D-Man-(1→3)]n-α-D-Man-(1→3)-α-D-Man-(1→3)-α-D-GlcNAc-diphospho-ditrans,octacis-undecaprenol [out] + H+ (EC 7.5.2.-; RXN-22100)
   enzyme: O:9 antigen ABC transporter, gene not recorded

Genes (8): tagO, rfe, tarO, wecA, wbdC, wbdB, wbdA, wbdD
